RHEA:28891: putrescine(in) + H(+)(in) = putrescine(out) + H(+)(out)

Left side:
- putrescine [1,4-butanediammonium] (inside): CHEBI:326268; formula C4H14N2, charge 2; SMILES [NH3+]CCCC[NH3+]
- H(+) [hydron] (inside): CHEBI:15378; formula H, charge 1; SMILES [H+]
Right side:
- putrescine [1,4-butanediammonium] (outside): CHEBI:326268; formula C4H14N2, charge 2; SMILES [NH3+]CCCC[NH3+]
- H(+) [hydron] (outside): CHEBI:15378; formula H, charge 1; SMILES [H+]
Reaction SMILES (left to right): [NH3+]CCCC[NH3+].[H+]>>[NH3+]CCCC[NH3+].[H+]
Status: approved, transport across a membrane, chemically balanced.
Cross-references: EcoCyc TRANS-RXN-69; MetaCyc TRANS-RXN-69

Enzymes curated in Swiss-Prot (7 proteins, 5 organisms):
- Escherichia coli (strain K12): plaP, Low-affinity putrescine importer PlaP (P0AA47; physiological direction right-to-left; curator inference; PMID:21266585); potE, Putrescine transporter PotE (P0AAF1; physiological direction right-to-left; experimental; PMID:9045651, PMID:1584788); puuP, Putrescine importer PuuP (P76037; physiological direction right-to-left; curator inference; PMID:23719730)
- Escherichia coli O157:H7: plaP, Low-affinity putrescine importer PlaP (P0AA48; physiological direction right-to-left; by similarity)
- Escherichia coli O6:H1 (strain CFT073 / ATCC 700928 / UPEC): potE, Putrescine transporter PotE (P0AAF2; physiological direction right-to-left; by sequence model)
- Haemophilus influenzae (strain ATCC 51907 / DSM 11121 / KW20 / Rd): potE, Putrescine transporter PotE (P44768; physiological direction right-to-left; by sequence model)
- Klebsiella pneumoniae: plaP, Probable low-affinity putrescine importer PlaP (P37103; physiological direction right-to-left; by similarity)

Literature: PMID:9045651, PMID:21266585
